2-(9Z-octadecenoyl)-sn-glycero-3-phospho-L-serine (cpd40855) in ModelSEED biochemistry

formula C24H45NO9P, charge -1; SMILES CCCCCCCC/C=C\CCCCCCCC(=O)O[C@H](CO)COP(=O)([O-])OC[C@H]([NH3+])C(=O)[O-]; InChIKey QQHKVAJCQFQGMF-YFKVPUFHSA-M

Synonyms: (2S,8R,18Z)-2-azaniumyl-8-(hydroxymethyl)-5-oxido-10-oxo-4,6,9-trioxa-5-phosphaheptacos-18-en-1-oate 5-oxide; 2-(9Z)-octadecenoyl-sn-glycero-3-phospho-L-serine(1-); 2-(9Z)-octadecenoyl-sn-lysophosphatidylserine(1-); LPS 0:0/18:1(omega-9)(1-)

ChEBI 77342

Formed in:
- H2O + 1,2-di-(9Z)-octadecenoyl-sn-glycero-3-phospho-L-serine => H+ + Oleate + 2-(9Z-octadecenoyl)-sn-glycero-3-phospho-L-serine (rxn51187)
- H2O + 1-acyl-2-(9Z-octadecenoyl)-sn-glycero-3-phospho-L-serine <=> Carboxylic acid + 2-(9Z-octadecenoyl)-sn-glycero-3-phospho-L-serine (rxn51344)
- H2O + 1-Hexadecanoyl-2-(9Z-octadecenoyl)-sn-glycero-3-phosphoserine => H+ + Palmitate + 2-(9Z-octadecenoyl)-sn-glycero-3-phospho-L-serine (rxn51831)
- 1-18:0-2-18:1-phosphatidylserine + N-(acetyl)-sphing-4-enine <=> 1-octadecanoyl-N-(acetyl)-sphing-4-enine + 2-(9Z-octadecenoyl)-sn-glycero-3-phospho-L-serine (rxn54229)